Left side:
- 4alpha-methylzymosterol [4α-methylzymosterol]: CHEBI:1949; formula C28H46O, charge 0; SMILES CC(C)=CCC[C@@H](C)[C@H]1CC[C@H]2C3=C(CC[C@]12C)[C@@]1(C)CC[C@H](O)[C@@H](C)[C@@H]1CC3
- 6 x Fe(II)-[cytochrome b5]: GENERIC:10438; reactive part Fe(2+) (CHEBI:29033)
- 3 x O2 [dioxygen]: CHEBI:15379; formula O2, charge 0; SMILES O=O
- 5 x H(+) [hydron]: CHEBI:15378; formula H, charge 1; SMILES [H+]
Right side:
- 4alpha-carboxyzymosterol [4α-carboxyzymosterol(1−)]: CHEBI:143575; formula C28H43O3, charge -1; SMILES CC(C)=CCC[C@@H](C)[C@H]1CC[C@H]2C3=C(CC[C@]12C)[C@@]1(C)CC[C@H](O)[C@@H](C(=O)[O-])[C@@H]1CC3
- 6 x Fe(III)-[cytochrome b5]: GENERIC:10439; reactive part Fe(3+) (CHEBI:29034)
- 4 x H2O [water]: CHEBI:15377; formula H2O, charge 0; SMILES O
Reaction SMILES (left to right): [H][C@@]12CC[C@]([H])([C@H](C)CCC=C(C)C)[C@@]1(C)CCC1=C2CC[C@@]2([H])[C@H](C)[C@@H](O)CC[C@]12C.[Fe+2].[Fe+2].[Fe+2].[Fe+2].[Fe+2].[Fe+2].O=O.O=O.O=O.[H+].[H+].[H+].[H+].[H+]>>[H][C@@]12CC[C@]([H])([C@H](C)CCC=C(C)C)[C@@]1(C)CCC1=C2CC[C@@]2([H])[C@H](C(=O)[O-])[C@@H](O)CC[C@]12C.[Fe+3].[Fe+3].[Fe+3].[Fe+3].[Fe+3].[Fe+3].[H]O[H].[H]O[H].[H]O[H].[H]O[H]
Status: approved, chemically balanced.

Enzymes curated in Swiss-Prot (8 proteins, 8 organisms):
- Saccharomyces cerevisiae (strain ATCC 204508 / S288c) (Baker's yeast): ERG25, C-4 methylsterol oxidase ERG25 (P53045; physiological direction left-to-right; experimental; PMID:12880870)
- Homo sapiens (Human): MSMO1, Methylsterol monooxygenase 1 (Q15800; physiological direction left-to-right; curator inference; PMID:21285510, PMID:26114596, PMID:28673550)
- Macaca fascicularis (Crab-eating macaque) (Cynomolgus monkey): MSMO1, Methylsterol monooxygenase 1 (Q4R4Q4; physiological direction left-to-right; by similarity)
- Mus musculus (Mouse): Msmo1, Methylsterol monooxygenase 1 (Q9CRA4; physiological direction left-to-right; by similarity)
- Pongo abelii (Sumatran orangutan) (Pongo pygmaeus abelii): MSMO1, Methylsterol monooxygenase 1 (Q5R574; physiological direction left-to-right; by similarity)
- Rattus norvegicus (Rat): Msmo1, Methylsterol monooxygenase 1 (O35532; physiological direction left-to-right; by similarity)
- Schizosaccharomyces pombe (strain 972 / ATCC 24843) (Fission yeast): erg25, C-4 methylsterol oxidase erg25 (Q9UUH4; physiological direction left-to-right; by similarity)
- Sus scrofa (Pig): MSMO1, Methylsterol monooxygenase 1 (Q6UGB2; physiological direction left-to-right; by similarity)

Literature: PMID:23583456, PMID:21285510

These participants make up RHEA:47056: 4alpha-methylzymosterol + 6 Fe(II)-[cytochrome b5] + 3 O2 + 5 H(+) = 4alpha-carboxyzymosterol + 6 Fe(III)-[cytochrome b5] + 4 H2O
